# Sarecycline
KEGG drug group DG01848

[Class]
- Antibacterial
- DG01197  Tetracycline antibiotic

[Members]
- D10666  Sarecycline (USAN/INN)
- D10667  Sarecycline hydrochloride (USAN)  <US>

[Comment]
- ATC code: J01AA14
